3-Methylbut-2-enal (cpd04535) in ModelSEED biochemistry

formula C5H8O, charge 0, mass 84.0; SMILES CC(C)=CC=O; InChIKey SEPQTYODOKLVSB-UHFFFAOYSA-N

Synonyms: 3,3-Dimethyl-acrylaldehyde; 3,3-Dimethylacrolein; 3,3-dimethyl-acrylaldehyde; 3-Methyl-2-butenal; 3-Methylcrotonaldehyde; 3-methyl-2-butenal; 3-methylcrotonaldehyde; C15604

KEGG C07330, C15604; MetaCyc PRENAL; ChEBI 15825

Formed in:
- H2O + N6-Dimethylallyladenine + A <=> Adenine + 3-Methylbut-2-enal + AH2 (rxn06952, EC 1.5.99.12)
- O2 + Torulene => 3-Methylbut-2-enal + 4'-Apo-beta,psi-caroten-4'-al (rxn16624, EC 1.13.11.59)
- H2O + N6-Dimethylallyladenine + Acceptor <=> Adenine + 3-Methylbut-2-enal + Donor-H2 (rxn17254, EC 1.5.99.12)
- H2O + O2 + Prenyl-L-cysteine => H2O2 + L-Cysteine + 3-Methylbut-2-enal (rxn30569, EC 1.8.3.5, 1.8.3.5-)
- 3-Methylbut-2-enal [inside] <=> 3-Methylbut-2-enal [outside] (rxn33112)
- H2O + N6-Dimethylallyladenine + Sulfur-Acceptors <=> 2 H+ + Adenine + 3-Methylbut-2-enal + Donor-H2 (rxn48848)
- NADP + Prenol <=> NADPH + H+ + 3-Methylbut-2-enal (rxn54464)
Consumed in:
- Adenine + FADH2 + 3-Methylbut-2-enal => H2O + FAD + N6-Dimethylallyladenine (rxn23963, EC 1.5.99.-, 1.5.99.12)
- Adenosine + FADH2 + 3-Methylbut-2-enal => H2O + FAD + Isopentenyl adenosine (rxn23966, EC 1.5.99.12)
- Adenosine + FADH2 + 3-Methylbut-2-enal => FAD + Indolepyruvate (rxn30845)